Organism: Bos taurus
Type: enzyme
EC: 4.1.1.28
General function: Amino acid transport and metabolism
Specific function: Catalyzes the decarboxylation of L-3,4-dihydroxyphenylalanine (DOPA) to dopamine, L-5-hydroxytryptophan to serotonin and L-tryptophan to tryptamine.

## Reactions
L-Tyrosine => Tyramine + Carbon dioxide
5-Hydroxykynurenine => 5-Hydroxykynurenamine + Carbon dioxide
L-Tryptophan => Tryptamine + Carbon dioxide

## Pathways
Catecholamine biosynthesis; Dopamine biosynthesis; Dopamine from L-tyrosine: step 2/2

## Associated metabolites
Dopamine; L-Dopa; Serotonin; 5-Hydroxy-L-tryptophan; Pyridoxal 5'-phosphate

Protein: Aromatic-L-amino-acid decarboxylase (gene DDC, UniProt P27718, BMDBP00936)